A KEGG ortholog group

The ortholog described above: coiled-coil domain-containing protein 40
KEGG ortholog K23730
Symbol: CCDC40

## Genes in model organisms
  Homo sapiens (human): CCDC40
  Drosophila melanogaster (fruit fly): l(2)41Ab
  Rattus norvegicus (rat): Ccdc40
